Protoheme biosynthesis in Pseudomonas paraeruginosa (strain DSM 24068 / PA7) (Pseudomonas aeruginosa (strain PA7))

Class: Porphyrin-containing compound metabolism

Sub-pathway: protoheme from protoporphyrin-IX
Step 1 of 1: Ferrochelatase, gene hemH (PSPA7_5304), UniProt A6VC51, EC 4.98.1.1
  heme b + 2 H(+) = protoporphyrin IX + Fe(2+) [RHEA:22584]
  Location: Cytoplasm
  Function: Catalyzes the ferrous insertion into protoporphyrin IX.
  Evidence for the pathway: by sequence model
